3-Hydroxy-6,7,8-trimethoxy-2-naphthoate <=> 3-Hydroxy-7,8-dimethoxy-6-isopropoxy-2-naphthoate
KEGG reaction R11389

## Equation
3-Hydroxy-6,7,8-trimethoxy-2-naphthoate <=> 3-Hydroxy-7,8-dimethoxy-6-isopropoxy-2-naphthoate

## Compounds
  3-Hydroxy-6,7,8-trimethoxy-2-naphthoate (C21322, C14H14O6)
  3-Hydroxy-7,8-dimethoxy-6-isopropoxy-2-naphthoate (C21323, C16H18O6)

## Substrate-product pairs
  3-Hydroxy-6,7,8-trimethoxy-2-naphthoate / 3-Hydroxy-7,8-dimethoxy-6-isopropoxy-2-naphthoate (RC03430)

## Pathways
  Biosynthesis of enediyne antibiotics (map01059)
  Metabolic pathways (map01100)
  Biosynthesis of secondary metabolites (map01110)

## Modules
  Kedarcidin 2-hydroxynaphthoate moiety biosynthesis, malonyl-CoA => 3,6,8-trihydroxy-2-naphthoate => 3-hydroxy-7,8-dimethoxy-6-isopropoxy-2-naphthoyl-CoA (M00831)

## Orthologs
  radical SAM C-methyltransferase (kedN5, K21224)

## Comment
  proposed pathway
  incomplete reaction
